1-aminoethenylphosphonate (cpd46101) in ModelSEED biochemistry

formula C2H6NO3P, charge 0, mass 122.04; SMILES CC(=[NH2+])P(=O)([O-])O; InChIKey SSJPUSYETCKREE-UHFFFAOYSA-N

MetaCyc CPD-22774

Formed in:
- hydrogen ethanimidoylphosphonate => 1-aminoethenylphosphonate (rxn57022)
- 1-amino-2-phosphorylethylphosphonate => Phosphate + 1-aminoethenylphosphonate (rxn59975)